Reaction: AH2 + CO2 + methanofuran = A + N-formylmethanofuran + H2O
Not balanced or not checked.
Compounds:
- AH2 (MNXM1102421; seedM:cpd11610)
- CO2 (MNXM13; chebi:16526), CO2, charge 0, SMILES O=C=O
- methanofuran (MNXM162764; chebi:58151), C34H40N4O15, charge -4, SMILES [NH3+]CC1=CC(COC2=CC=C(CCNC(=O)CC[C@H](NC(=O)CC[C@H](NC(=O)CC[C@H](C(=O)[O-])[C@@H](CCC(=O)[O-])C(=O)[O-])C(=O)[O-])C(=O)[O-])C=C2)=CO1
- A (MNXM35; chebi:13193), H4*, charge 0, SMILES [H][*]([H])([H])[H]
- N-formylmethanofuran (MNXM726625; chebi:57727), C35H39N4O16, charge -5, SMILES O=CNCC1=CC(COC2=CC=C(CCNC(=O)CC[C@H](NC(=O)CC[C@H](NC(=O)CC[C@H](C(=O)[O-])[C@@H](CCC(=O)[O-])C(=O)[O-])C(=O)[O-])C(=O)[O-])C=C2)=CO1
- H2O (WATER; mnx:WATER), H2O, charge 0, SMILES [H]O[H]

The same reaction in each source database:
- ModelSEED: H2O + Formylmethanofuran + A = CO2 + Methanofuran + AH2

Names: Formylmethanofuran:(acceptor) oxidoreductase; R03015
EC numbers: 1.2.99.5 (Transferred entry: 1.2.7.12)
Source identifiers: ModelSEED rxn06294
MetaNetX MNXR135204
